Reaction: NADH + (7Z)-hexadecenoyl-CoA + acetyl-CoA + H(+) + H2O2 = (9Z)-octadecenoyl-CoA + CoA + O2 + NAD(+) + H2O
Mass and charge balanced.

The same reaction in each source database:
- BiGG: Acetyl-CoA + Hydrogen peroxide + H+ + Nicotinamide adenine dinucleotide - reduced + 7-Hexadecenoyl Coenzyme A = Coenzyme A + H2O H2O + Nicotinamide adenine dinucleotide + O2 O2 + 9-Octadecenoyl Coenzyme A

Names: Fatty Acid Beta Xoidation (C18:1->C16:1), Peroxisomal

Source identifiers: BiGG FAOXC181C161x
MetaNetX MNXR157368
